iZ_1308: genome-scale metabolic model of Escherichia coli O157:H7 str. EDL933
A model in the BiGG Models knowledgebase.

The model has 2721 reactions, 1923 metabolites and 1307 genes. Metabolites by compartment: cytosol 1066, periplasm 472, extracellular space 385.

Subsystems (reactions, genes):
- Extracellular exchange: 384, 0
- Transport, Inner Membrane: 324, 239
- Transport, Outer Membrane Porin: 271, 8
- Glycerophospholipid Metabolism: 246, 24
- Cofactor and Prosthetic Group Biosynthesis: 228, 180
- Alternate Carbon Metabolism: 174, 148
- Nucleotide Salvage Pathway: 140, 77
- Cell Envelope Biosynthesis: 132, 49
- Inorganic Ion Transport and Metabolism: 125, 74
- Lipopolysaccharide Biosynthesis / Recycling: 56, 43
- Membrane Lipid Metabolism: 52, 14
- Oxidative Phosphorylation: 52, 92
- Transport, Outer Membrane: 46, 24
- Arginine and Proline Metabolism: 41, 40
- Murein Recycling: 38, 29
- Unassigned: 27, 34
- Purine and Pyrimidine Biosynthesis: 26, 22
- Tyrosine, Tryptophan, and Phenylalanine Metabolism: 23, 24
- tRNA Charging: 22, 23
- Glycolysis/Gluconeogenesis: 22, 32
- Threonine and Lysine Metabolism: 19, 19
- Transport Outer Membrane Porin: 19, 5
- Valine, Leucine, and Isoleucine Metabolism: 16, 15
- Murein Biosynthesis: 15, 10
- Transport: 15, 14
- Citric Acid Cycle: 14, 21
- Cysteine Metabolism: 14, 25
- Methionine Metabolism: 14, 13
- Glycine and Serine Metabolism: 14, 14
- Pentose Phosphate Pathway: 12, 12
- Pyruvate Metabolism: 11, 38
- Transport; Inner Membrane: 11, 0
- Nitrogen Metabolism: 10, 15
- Alanine and Aspartate Metabolism: 10, 13
- Histidine Metabolism: 10, 9
- Reactions with no subsystem: 10, 9
- Methylglyoxal Metabolism: 9, 8
- Folate Metabolism: 9, 10
- Anaplerotic Reactions: 8, 9
- Intracellular demand: 7, 0
- Exchange: 7, 5
- Glutamate Metabolism: 5, 8
- Transport Inner Membrane: 5, 2
- Biomass and maintenance functions: 4, 2
- Glyoxylate Metabolism: 4, 4
- Alternate Carbon source: 4, 6
- Lysine Metabolism: 3, 3
- penicillin breakdown: 2, 4
- Lipopolysaccharide Biosynthesis Recycling: 2, 6
- Transport Outer Membrane: 1, 5
- Histidine metabolism: 1, 0
- Glutamate metabolism: 1, 2
- Translation: 1, 1
- Urea Cycle: 1, 6
- Tryptophan metabolism: 1, 1
- Benzoate degradation: 1, 1
- purine metabolism: 1, 1
- Aromatic Acid Breakdown: 1, 4

Biomass reaction E. coli biomass objective function (iJO1366) - WT - with 53.95 GAM estimate: 0.000223 10-Formyltetrahydrofolate [cytosol] + 0.000223 2-Demethylmenaquinol 8 [cytosol] + 2.5e-05 [2Fe-2S] iron-sulfur cluster [cytosol] + 0.000248 [4Fe-4S] iron-sulfur cluster [cytosol] + 0.000223 5-Methyltetrahydrofolate [cytosol] + 0.000279 Acetyl-CoA [cytosol] + 0.000223 Adenosylcobalamin [cytosol] + 0.499149 L-Alanine [cytosol] + 0.000223 S-Adenosyl-L-methionine [cytosol] + 0.28742 L-Arginine [cytosol] + 0.234232 L-Asparagine [cytosol] + 0.234232 L-Aspartate [cytosol] + 54.12 ATP [cytosol] + 0.000116 Bis-molybdopterin guanine dinucleotide [cytosol] + 2e-06 Biotin [cytosol] + 0.004952 Calcium [cytosol] + 0.000223 Chorismate [cytosol] + 0.004952 Chloride [cytosol] + 0.002944 Cardiolipin (tetrahexadecanoyl, n-C16:0) [periplasm] + 0.00229 Cardiolipin (tetrahexadec-9-enoyl, n-C16:1) [periplasm] + 0.00118 Cardiolipin (tetraoctadec-11-enoyl, n-C18:1) [periplasm] + 0.000168 Coenzyme A [cytosol] + 2.4e-05 Co2+ [cytosol] + 0.008151 Core oligosaccharide lipid A [extracellular space] + 0.129799 CTP [cytosol] + 0.000674 Copper [cytosol] + 0.088988 L-Cysteine [cytosol] + 0.024805 DATP [cytosol] + 0.025612 DCTP [cytosol] + 0.025612 DGTP [cytosol] + 0.024805 DTTP [cytosol] + 0.000223 Enterochelin [cytosol] + 0.000223 Flavin adenine dinucleotide oxidized [cytosol] + 0.006388 Fe2+ [cytosol] + 0.007428 Iron (Fe3+) [cytosol] + 0.255712 L-Glutamine [cytosol] + 0.255712 L-Glutamate [cytosol] + 0.595297 Glycine [cytosol] + 0.154187 Glycogen [cytosol] + 0.000223 Reduced glutathione [cytosol] + 0.209121 GTP [cytosol] + 48.7529 H2O [cytosol] + 0.000223 Heme O [cytosol] + 0.092056 L-Histidine [cytosol] + 0.282306 L-Isoleucine [cytosol] + 0.18569 Potassium [cytosol] + 0.437778 L-Leucine [cytosol] + 3e-06 Lipoate (protein bound) [cytosol] + 0.333448 L-Lysine [cytosol] + 3.1e-05 Malonyl CoA [cytosol] + 0.149336 L-Methionine [cytosol] + 0.008253 Magnesium [cytosol] + 0.000223 5,10-Methylenetetrahydrofolate [cytosol] + 0.000658 Manganese [cytosol] + 7e-06 Molybdate [cytosol] + 7e-06 Molybdopterin cytosine dinucleotide [cytosol] + 7e-06 Molybdopterin guanine dinucleotide [cytosol] + 0.000223 Menaquinol 8 [cytosol] + 0.001345 Two linked disacharide tripeptide murein units (uncrosslinked, middle of chain) [periplasm] + 0.000605 Two disacharide linked murein units, tripeptide crosslinked tetrapeptide (A2pm->D-ala) (middle of chain) [periplasm] + 0.005381 Two linked disacharide tetrapeptide murein units (uncrosslinked, middle of chain) [periplasm] + 0.005448 Two disacharide linked murein units, tetrapeptide corsslinked tetrapeptide (A2pm->D-ala) (middle of chain) [periplasm] + 0.000673 Three disacharide linked murein units (tetrapeptide crosslinked tetrapeptide (A2pm->D-ala) & tetrapeptide corsslinked tetrapeptide (A2pm->D-ala)) (middle of chain) [periplasm] + 0.001787 Nicotinamide adenine dinucleotide [cytosol] + 4.5e-05 Nicotinamide adenine dinucleotide - reduced [cytosol] + 0.000112 Nicotinamide adenine dinucleotide phosphate [cytosol] + 0.000335 Nicotinamide adenine dinucleotide phosphate - reduced [cytosol] + 0.012379 Ammonium [cytosol] + 0.000307 Nickel [cytosol] + 0.012366 Phosphatidylethanolamine (dihexadecanoyl, n-C16:0) [cytosol] + 0.031798 Phosphatidylethanolamine (dihexadecanoyl, n-C16:0) [periplasm] + 0.009618 Phosphatidylethanolamine (dihexadec-9enoyl, n-C16:1) [cytosol] + 0.024732 Phosphatidylethanolamine (dihexadec-9enoyl, n-C16:1) [periplasm] + 0.004957 Phosphatidylethanolamine (dioctadec-11-enoyl, n-C18:1) [cytosol] + 0.012747 Phosphatidylethanolamine (dioctadec-11-enoyl, n-C18:1) [periplasm] + 0.005707 Phosphatidylglycerol (dihexadecanoyl, n-C16:0) [cytosol] + 0.004892 Phosphatidylglycerol (dihexadecanoyl, n-C16:0) [periplasm] + 0.004439 Phosphatidylglycerol (dihexadec-9-enoyl, n-C16:1) [cytosol] + 0.003805 Phosphatidylglycerol (dihexadec-9-enoyl, n-C16:1) [periplasm] + 0.002288 Phosphatidylglycerol (dioctadec-11-enoyl, n-C18:1) [cytosol] + 0.001961 Phosphatidylglycerol (dioctadec-11-enoyl, n-C18:1) [periplasm] + 0.180021 L-Phenylalanine [cytosol] + 0.000223 Protoheme [cytosol] + 0.214798 L-Proline [cytosol] + 0.03327 Putrescine [cytosol] + 0.000223 Pyridoxal 5'-phosphate [cytosol] + 0.000223 Ubiquinol-8 [cytosol] + 0.000223 Riboflavin [cytosol] + 0.209684 L-Serine [cytosol] + 0.000223 Siroheme [cytosol] + 0.004126 Sulfate [cytosol] + 0.006744 Spermidine [cytosol] + 9.8e-05 Succinyl-CoA [cytosol] + 0.000223 5,6,7,8-Tetrahydrofolate [cytosol] + 0.000223 Thiamine diphosphate [cytosol] + 0.246506 L-Threonine [cytosol] + 0.055234 L-Tryptophan [cytosol] + 0.133993 L-Tyrosine [cytosol] + 5.5e-05 Undecaprenyl diphosphate [cytosol] + 0.140101 UTP [cytosol] + 0.411184 L-Valine [cytosol] + 0.000324 Zinc [cytosol] => 53.95 ADP [cytosol] + 53.95 H+ [cytosol] + 53.9459 Phosphate [cytosol] + 0.749831 Diphosphate [cytosol]

Biomass reaction E. coli biomass objective function (iJO1366) - core - with 53.95 GAM estimate: 0.000223 10-Formyltetrahydrofolate [cytosol] + 2.6e-05 [2Fe-2S] iron-sulfur cluster [cytosol] + 0.000223 2-Octaprenyl-6-hydroxyphenol [cytosol] + 0.00026 [4Fe-4S] iron-sulfur cluster [cytosol] + 0.513689 L-Alanine [cytosol] + 0.000223 S-Adenosyl-L-methionine [cytosol] + 0.295792 L-Arginine [cytosol] + 0.241055 L-Asparagine [cytosol] + 0.241055 L-Aspartate [cytosol] + 54.1248 ATP [cytosol] + 0.000122 Bis-molybdopterin guanine dinucleotide [cytosol] + 2e-06 Biotin [cytosol] + 0.005205 Calcium [cytosol] + 0.005205 Chloride [cytosol] + 0.000576 Coenzyme A [cytosol] + 2.5e-05 Co2+ [cytosol] + 0.133508 CTP [cytosol] + 0.000709 Copper [cytosol] + 0.09158 L-Cysteine [cytosol] + 0.026166 DATP [cytosol] + 0.027017 DCTP [cytosol] + 0.027017 DGTP [cytosol] + 0.026166 DTTP [cytosol] + 0.000223 Flavin adenine dinucleotide oxidized [cytosol] + 0.006715 Fe2+ [cytosol] + 0.007808 Iron (Fe3+) [cytosol] + 0.26316 L-Glutamine [cytosol] + 0.26316 L-Glutamate [cytosol] + 0.612638 Glycine [cytosol] + 0.215096 GTP [cytosol] + 48.6015 H2O [cytosol] + 0.094738 L-Histidine [cytosol] + 0.290529 L-Isoleucine [cytosol] + 0.195193 Potassium [cytosol] + 0.019456 KDO(2)-lipid IV(A) [extracellular space] + 0.450531 L-Leucine [cytosol] + 0.343161 L-Lysine [cytosol] + 0.153686 L-Methionine [cytosol] + 0.008675 Magnesium [cytosol] + 0.000223 5,10-Methylenetetrahydrofolate [cytosol] + 0.000691 Manganese [cytosol] + 7e-06 Molybdate [cytosol] + 0.013894 Two disacharide linked murein units, pentapeptide crosslinked tetrapeptide (A2pm->D-ala) (middle of chain) [periplasm] + 0.001831 Nicotinamide adenine dinucleotide [cytosol] + 0.000447 Nicotinamide adenine dinucleotide phosphate [cytosol] + 0.013013 Ammonium [cytosol] + 0.000323 Nickel [cytosol] + 0.017868 Phosphatidylethanolamine (dihexadecanoyl, n-C16:0) [cytosol] + 0.045946 Phosphatidylethanolamine (dihexadecanoyl, n-C16:0) [periplasm] + 0.054154 Phosphatidylethanolamine (dihexadec-9enoyl, n-C16:1) [cytosol] + 0.02106 Phosphatidylethanolamine (dihexadec-9enoyl, n-C16:1) [periplasm] + 0.185265 L-Phenylalanine [cytosol] + 0.000223 Protoheme [cytosol] + 0.221055 L-Proline [cytosol] + 0.000223 Pyridoxal 5'-phosphate [cytosol] + 0.000223 Riboflavin [cytosol] + 0.215792 L-Serine [cytosol] + 0.000223 Siroheme [cytosol] + 0.004338 Sulfate [cytosol] + 0.000223 5,6,7,8-Tetrahydrofolate [cytosol] + 0.000223 Thiamine diphosphate [cytosol] + 0.253687 L-Threonine [cytosol] + 0.056843 L-Tryptophan [cytosol] + 0.137896 L-Tyrosine [cytosol] + 5.5e-05 Undecaprenyl diphosphate [cytosol] + 0.144104 UTP [cytosol] + 0.423162 L-Valine [cytosol] + 0.000341 Zinc [cytosol] => 53.95 ADP [cytosol] + 53.95 H+ [cytosol] + 53.9457 Phosphate [cytosol] + 0.773903 Diphosphate [cytosol]